Organism: Escherichia coli
Category: Metabolite Pathway / Metabolic

Steps:
1. L-Glutamine + Chorismate => L-Glutamic acid + Hydrogen Ion + Pyruvic acid + 2-Aminobenzoic acid; enzyme: anthranilate synthase (trpE, trpD); EC 4.1.3.27
2. Coenzyme A + Pyruvic acid + NAD => NADH + Carbon dioxide + Acetyl-CoA; enzyme: Pyruvate dehydrogenase complex; EC 1.2.4.1
3. 2-Aminobenzoic acid + Phosphoribosyl pyrophosphate => N-(5-phosphoribosyl)-anthranilate + Pyrophosphate; enzyme: Anthranilate synthase component II (trpD); EC 4.1.3.27
4. N-(5-phosphoribosyl)-anthranilate => 1-(2-Carboxyphenylamino)-1'-deoxyribulose-5'-phosphate; enzyme: Tryptophan biosynthesis protein trpCF (trpC)
5. 1-(2-Carboxyphenylamino)-1'-deoxyribulose-5'-phosphate + Hydrogen Ion => Water + Carbon dioxide + (1S,2R)-1-C-(indol-3-yl)glycerol 3-phosphate; enzyme: Tryptophan biosynthesis protein trpCF (trpC)
6. (1S,2R)-1-C-(indol-3-yl)glycerol 3-phosphate => D-Glyceraldehyde 3-phosphate + Indole; enzyme: Tryptophan synthase alpha chain (trpA); EC 4.2.1.20; in Cytosol
7. L-Serine + Indole => Water + L-Tryptophan; enzyme: tryptophan synthase, β subunit dimer (trpB); EC 4.2.1.20
8. L-Tryptophan => Hydrogen Ion + 2-Aminoacrylic acid + Indole; enzyme: tryptophanase / L-cysteine desulfhydrase (tnaA); EC 4.1.99.1
9. 2-Aminoacrylic acid => 2-iminopropanoate; spontaneous
10. Water + 2-iminopropanoate + Hydrogen Ion => Ammonium + Pyruvic acid; spontaneous

Linked pathways:
tRNA Charging 2 (SMP0000824) via L-Tryptophan; TCA Cycle (SMP0000802) via Acetyl-CoA; D-Glutamine and D-Glutamate Metabolism (SMP0000792) via L-Glutamine

Proteins:
Tryptophan biosynthesis protein trpCF (trpC, P00909); Anthranilate synthase component II (trpD, P00904); Anthranilate synthase component 1 (trpE, P00895); Tryptophan synthase beta chain (trpB, P0A879); Tryptophan synthase alpha chain (trpA, P0A877); Tryptophanase (tnaA, P0A853)

Metabolites:
(1S,2R)-1-C-(indol-3-yl)glycerol 3-phosphate; 1-(2-Carboxyphenylamino)-1'-deoxyribulose-5'-phosphate; 2-Aminoacrylic acid; 2-Aminobenzoic acid; 2-iminopropanoate; Acetyl-CoA; Ammonium; Carbon dioxide; Chorismate; Coenzyme A; D-Glyceraldehyde 3-phosphate; Hydrogen Ion; Indole; L-Glutamic acid; L-Glutamine; L-Serine; L-Tryptophan; N-(5-phosphoribosyl)-anthranilate; NAD; NADH; Phosphoribosyl pyrophosphate; Pyrophosphate; Pyruvic acid; Water

Summary:
The biosynthesis of L-tryptophan begins with L-glutamine interacting with a chorismate through a anthranilate synthase which results in a L-glutamic acid, a pyruvic acid, a hydrogen ion and a 2-aminobenzoic acid. The aminobenzoic acid interacts with a phosphoribosyl pyrophosphate through an anthranilate synthase component II resulting in a pyrophosphate and a N-(5-phosphoribosyl)-anthranilate. The latter compound is then metabolized by an indole-3-glycerol phosphate synthase / phosphoribosylanthranilate isomerase resulting in a 1-(o-carboxyphenylamino)-1-deoxyribulose 5'-phosphate. This compound then interacts with a hydrogen ion through a indole-3-glycerol phosphate synthase / phosphoribosylanthranilate isomerase resulting in the release of carbon dioxide, a water molecule and a (1S,2R)-1-C-(indol-3-yl)glycerol 3-phosphate. The latter compound then interacts with a D-glyceraldehyde 3-phosphate and an Indole. The indole interacts with an L-serine through a tryptophan synthase, β subunit dimer resulting in a water molecule and an L-tryptophan. The metabolism of L-tryptophan starts with L-tryptophan being dehydrogenated by a tryptophanase / L-cysteine desulfhydrase resulting in the release of a hydrogen ion, an Indole and a 2-aminoacrylic acid. The latter compound is isomerized into a 2-iminopropanoate. This compound then interacts with a water molecule and a hydrogen ion spontaneously resulting in the release of an Ammonium and a pyruvic acid. The pyruvic acid then interacts with a coenzyme A through a NAD driven pyruvate dehydrogenase complex resulting in the release of a NADH, a carbon dioxide and an Acetyl-CoA

References:
PMID 7727401, PMID 6305961, PMID 1899028, PMID 9852024, PMID 12966138, PMID 15262409, PMID 17601995, PMID 1917834, PMID 7038627, PMID 7021857, PMID 9097039, PMID 6283099, PMID 1309752, PMID 8095913, PMID 6268608, PMID 2502187, PMID 7686882, PMID 7007653, PMID 6355484, PMID 4863752, PMID 388433

Pathway: Tryptophan Metabolism II (SMP0001930, PW001916)